Interleukin-1 induced activation of NF-kB
Organism: Homo sapiens. WikiPathways WP3656.
Classified as: signaling pathway

Interleukin-1 Induced activation of NF-kB through the phosphorylated TRAF6/Ajuba/PKCz/SQST1 complex. The pathway is defined by multiple binding steps to the TRAF6/Ajuba/PKCz/SQST1 complex. The small arrows constitute a earlier binding. After binding occurs the complex is phosphorylated and activates NF-kB. This pathway is based on figure 6 from Li et al.

Interactions (the order is not curated; it follows the arrows of the diagram):
1. IL-1 (IL1A) leads to TRAF6 {Ub}:UEV1A (UBE2V1):TIFA:UBC13 (UBE2N):IRAK1 {P, Ub} complex
2. TRAF6 {Ub}:UEV1A (UBE2V1):TIFA:UBC13 (UBE2N):IRAK1 {P, Ub} complex leads to AJUBA:PKCZ (PRKCZ):TIFA:SQSTM1:UBC13 (UBE2N):UEV1A (UBE2V1):TRAF6 {Ub}:IRAK1 {P, Ub} complex (bound by AJUBA, PKCZ (PRKCZ):SQSTM1 complex)
3. AJUBA:PKCZ (PRKCZ):TIFA:SQSTM1:UBC13 (UBE2N):UEV1A (UBE2V1):TRAF6 {Ub}:IRAK1 {P, Ub} complex + ATP leads to AJUBA:PKCZ (PRKCZ) {P}:TIFA:SQSTM1:UBC13 (UBE2N):UEV1A (UBE2V1):TRAF6 {Ub}:IRAK1 {P, Ub} complex + ADP
4. AJUBA:PKCZ (PRKCZ) {P}:TIFA:SQSTM1:UBC13 (UBE2N):UEV1A (UBE2V1):TRAF6 {Ub}:IRAK1 {P, Ub} complex leads to NF-KB (NFKB1)
5. PKCZ (PRKCZ) binds PKCZ (PRKCZ):SQSTM1 complex
6. SQSTM1 binds PKCZ (PRKCZ):SQSTM1 complex

Genes and proteins (10): AJUBA, PRKCZ, IL1A, SQSTM1, NFKB1, TRAF6, TIFA, UBE2V1, UBE2N, IRAK1

Metabolites: ATP (HMDB0000538), ADP (HMDB0001341)

Diagram labels: PKCZ / SQST1 binding; Ajuba-mediated IRAK-PKCz binding; PKCZ Phosphorylation
References:
- Li F et al. (2009) Identification of potential pathway mediation targets in Toll-like receptor signaling. PLoS Comput Biol. PMID 19229310